Reaction: Tetracenomycin A2 <-> Tetracenomycin C (SABIO-RK)
Pathways: Biosynthesis of secondary metabolites; Biosynthesis of type II polyketide products; Metabolic pathways
KEGG Reaction: R06704